Caption: Tentative model of H-1PV cytotoxicity. After parvovirus infection, expression of NS1 triggers an oxidative stress with accumulation of intracellular ROS associated with DNA damage. As a consequence of DNA damage, cells accumulate in G2 phase and then undergo apoptosis and ultimately lysis. NS1 may also induce DNA damage by directly nicking DNA, thereby contributing to the cell cycle arrest. Furthermore, ROS may also be produced during the execution of the apoptotic pathway, reinforcing the cytotoxic activity of the virus.
Paper: Through Its Nonstructural Protein NS1, Parvovirus H-1 Induces Apoptosis via Accumulation of Reactive Oxygen Species  . Georgi Hristov, et al. J Virol. 2010 Jun;84(12):5909-5922. PMC2876649, F11
Pathway figure: Tentative model of H-1PV cytotoxicity
